Organism: Homo sapiens

Receptors in cell-cell communication lists:
1. EGFR (Epidermal growth factor receptor): listed by CellTalkDB, ConnectomeDB2025, LIANA consensus, NicheNet v2, OmniPath ligrecextra; PMID 16847455, 16978290, 18542056, 15282549, 15345710
2. MET (Hepatocyte growth factor receptor): listed by CellTalkDB, LIANA consensus, NicheNet v2; PMID 17178829
3. ERBB2 (Receptor tyrosine-protein kinase erbB-2): listed by NicheNet v2
4. ERBB3 (Receptor tyrosine-protein kinase erbB-3): listed by NicheNet v2
5. ERBB4 (Receptor tyrosine-protein kinase erbB-4): listed by NicheNet v2
6. MOG (Myelin-oligodendrocyte glycoprotein): listed by NicheNet v2
7. VSIR (V-type immunoglobulin domain-containing suppressor of T-cell activation): listed by ConnectomeDB2025; PMID 38758807

Ligand: LRIG1
Protein name: Leucine-rich repeats and immunoglobulin-like domains protein 1